# Pipotiazine palmitate (USAN)
KEGG drug D02680
Also called: Piportil depot (TN)

Properties:
Formula: C40H63N3O4S2
Exact mass: 713.4260
Mol weight: 714.08

Efficacy:
Antipsychotic

Targets:
DRD2
DRD1
HTR2A
HTR1A

Pathways of the targets:
Neuroactive ligand-receptor interaction (hsa04080)
Serotonergic synapse (hsa04726)
Dopaminergic synapse (hsa04728)

Class:
Neuropsychiatric agent
DG03200  Antipsychotic agent
DG01905  Phenothiazine antipsychotics

Classification:
Anatomical Therapeutic Chemical (ATC) classification > N NERVOUS SYSTEM > N05 PSYCHOLEPTICS > N05A ANTIPSYCHOTICS > N05AC Phenothiazines with piperidine structure > N05AC04 Pipotiazine
Drug groups > Neuropsychiatric agent > DG03200  Antipsychotic agent > DG01905  Phenothiazine antipsychotics > DG00884  Pipotiazine
Target-based classification of drugs > G Protein-coupled receptors > Rhodopsin family > Dopamine > DRD1
Target-based classification of drugs > G Protein-coupled receptors > Rhodopsin family > Dopamine > DRD2
Target-based classification of drugs > G Protein-coupled receptors > Rhodopsin family > Serotonin > HTR1A
Target-based classification of drugs > G Protein-coupled receptors > Rhodopsin family > Serotonin > HTR2A

Comment:
Phenothiazine derivative
ATC code: N05AC04
Chemical structure group: DG00884

Cross-references:
CAS: 37517-26-3
PubChem: 17396849
LigandBox: D02680
J-GLOBAL: J261.190B
